MNXR147487: (-)-bornyl diphosphate synthase

Reaction: (2E)-geranyl diphosphate = (+)-bornyl-diphosphate
Mass and charge balanced.
EC numbers: 5.5.1.22 ((-)-bornyl diphosphate synthase); 5.5.1.8 ((+)-bornyl diphosphate synthase)

The same reaction in each source database:
- MetaCyc GERANYL-DIPHOSPHATE-CYCLASE-RXN: geranyl diphosphate => (+)-bornyl-diphosphate
- MetaCyc RXN-13002: geranyl diphosphate => (-)-bornyl-diphosphate
